SCF subcomplex (WEE1, SKP2, BTRC)

Organism: Homo sapiens

Subunits:
F-box/WD repeat-containing protein 1A (BTRC, UniProt Q5W141). Substrate recognition component of a SCF (SKP1-CUL1-F-box protein) E3 ubiquitin-protein ligase complex which mediates the ubiquitination and subsequent proteasomal degradation of target proteins. Recognizes and binds to phosphorylated target proteins. SCF(BTRC) mediates the ubiquitination of CTNNB1 and participates in Wnt signaling. SCF(BTRC) mediates the ubiquitination of NFKBIA, NFKBIB and NFKBIE; the degradation frees the associated NFKB1 to translocate into the nucleus and to activate transcription. Ubiquitination of NFKBIA occurs at 'Lys-21' and 'Lys-22'. SCF(BTRC) mediates the ubiquitination of phosphorylated NFKB1/nuclear factor NF-kappa-B p105 subunit, ATF4, CDC25A, DLG1, FBXO5, PER1, SMAD3, SMAD4, SNAI1 and probably NFKB2. Has an essential role in the control of the clock-dependent transcription via degradation of phosphorylated PER1 and PER2. May be involved in ubiquitination and subsequent proteasomal degradation through a DBB1-CUL4 E3 ubiquitin-protein ligase. Required for activation of NFKB-mediated transcription by IL1B, MAP3K14, MAP3K1, IKBKB and TNF. Required for proteolytic processing of GLI3.
S-phase kinase-associated protein 2 (SKP2, UniProt Q13309). Substrate recognition component of a SCF (SKP1-CUL1-F-box protein) E3 ubiquitin-protein ligase complex which mediates the ubiquitination and subsequent proteasomal degradation of target proteins involved in cell cycle progression, signal transduction and transcription. Specifically recognizes phosphorylated CDKN1B/p27kip and is involved in regulation of G1/S transition. Degradation of CDKN1B/p27kip also requires CKS1. Recognizes target proteins ORC1, CDT1, RBL2, KMT2A/MLL1, CDK9, RAG2, FOXO1, UBP43, and probably MYC, TOB1 and TAL1. Degradation of TAL1 also requires STUB1. Recognizes CDKN1A in association with CCNE1 or CCNE2 and CDK2. Promotes ubiquitination and destruction of CDH1 in a CK1-Dependent Manner, thereby regulating cell migration.
Wee1-like protein kinase (WEE1, UniProt P30291), EC 2.7.10.2. May act as a negative regulator of entry into mitosis (G2 to M transition) by protecting the nucleus from cytoplasmically activated cyclin B1-complexed CDK1 before the onset of mitosis. Its activity increases during S and G2 phases and decreases at M phase when it is hyperphosphorylated. A correlated decrease in protein level occurs at M/G1 phase, probably due to its degradation. Specifically phosphorylates and inactivates cyclin B1-complexed CDK1 reaching a maximum during G2 phase and a minimum as cells enter M phase. Phosphorylation of cyclin B1-CDK1 occurs exclusively on 'Tyr-15' and phosphorylation of monomeric CDK1 does not occur